Organism: Bartonella tribocorum (strain DSM 28219 / CCUG 45778 / CIP 105476 / IBS 506)

Sub-pathway: L-threonine from L-aspartate
Step 4 of 5: Homoserine kinase, gene thrB (BT_0656), UniProt A9IQR2, EC 2.7.1.39
  L-homoserine + ATP = O-phospho-L-homoserine + ADP + H(+) [RHEA:13985]
  Evidence for the pathway: by sequence model

Pathway: L-threonine biosynthesis (amino-acid biosynthesis) in Bartonella tribocorum (strain DSM 28219 / CCUG 45778 / CIP 105476 / IBS 506).
